# class o2 tetrapod specific odorant odorant
Organism: Homo sapiens
Source: GPCRdb, functional category of intercellular communication
Parent category: receptor

Members (350):
1. OR10A2, OR10A3, OR10A4, OR10A5, OR10A6, OR10A7, OR10AC1, OR10AD1, OR10AG1, OR10C1, OR10D3, OR10G2, OR10G3, OR10G4, OR10G6, OR10G7, OR10G8, OR10G9, OR10H1, OR10H2, OR10H3, OR10H4, OR10H5, OR10J1, OR10J3, OR10J4, OR10J5, OR10K1, OR10K2, OR10P1, OR10Q1, OR10R2, OR10S1, OR10T2, OR10V1, OR10W1, OR10X1, OR10Z1, OR11A1, OR11G2, OR11H1, OR11H12, OR11H2, OR11H4, OR11H6, OR11H7, OR11L1, OR12D1, OR12D2, OR12D3
2. OR13A1, OR13C2, OR13C3, OR13C4, OR13C5, OR13C7, OR13C8, OR13C9, OR13D1, OR13F1, OR13G1, OR13H1, OR13J1, OR14A16, OR14A2, OR14C36, OR14I1, OR14J1, OR14K1, OR14L1, OR1A1, OR1A2, OR1B1, OR1C1, OR1D2, OR1D4, OR1D5, OR1E1, OR1E2, OR1E3, OR1F1, OR1G1, OR1I1, OR1J1, OR1J2, OR1J4, OR1K1, OR1L1, OR1L3, OR1L4, OR1L6, OR1L8, OR1M1, OR1N1, OR1N2, OR1P1, OR1Q1, OR1S1, OR1S2, OR2A1
3. OR2A12, OR2A14, OR2A2, OR2A25, OR2A4, OR2A5, OR2A7, OR2AE1, OR2AG1, OR2AG2, OR2AJ1, OR2AK2, OR2AP1, OR2AT4, OR2B11, OR2B2, OR2B3, OR2B6, OR2C1, OR2C3, OR2D2, OR2D3, OR2F1, OR2F2, OR2G2, OR2G3, OR2G6, OR2H1, OR2H2, OR2J1, OR2J2, OR2J3, OR2K2, OR2L13, OR2L2, OR2L3, OR2L5, OR2L8, OR2M2, OR2M3, OR2M4, OR2M5, OR2M7, OR2S2, OR2T1, OR2T10, OR2T11, OR2T12, OR2T2, OR2T27
4. OR2T29, OR2T3, OR2T33, OR2T34, OR2T35, OR2T4, OR2T5, OR2T6, OR2T7, OR2T8, OR2V1, OR2V2, OR2W1, OR2W3, OR2Y1, OR2Z1, OR3A1, OR3A2, OR3A3, OR4A15, OR4A16, OR4A47, OR4A5, OR4A8, OR4B1, OR4C11, OR4C12, OR4C13, OR4C15, OR4C16, OR4C3, OR4C45, OR4C46, OR4C5, OR4C6, OR4D1, OR4D10, OR4D11, OR4D2, OR4D5, OR4D6, OR4D9, OR4E1, OR4E2, OR4F15, OR4F17, OR4F21, OR4F3, OR4F4, OR4F5
5. OR4F6, OR4K1, OR4K13, OR4K14, OR4K15, OR4K17, OR4K2, OR4K3, OR4K5, OR4L1, OR4M1, OR4M2, OR4M2B, OR4N2, OR4N4, OR4N4C, OR4N5, OR4P4, OR4Q2, OR4Q3, OR4S1, OR4S2, OR4X1, OR4X2, OR5A1, OR5A2, OR5AC1, OR5AC2, OR5AK2, OR5AL1, OR5AN1, OR5AP2, OR5AR1, OR5AS1, OR5AU1, OR5B12, OR5B17, OR5B2, OR5B21, OR5B3, OR5C1, OR5D13, OR5D14, OR5D16, OR5D18, OR5F1, OR5G3, OR5H1, OR5H14, OR5H15
6. OR5H2, OR5H6, OR5H8, OR5I1, OR5J2, OR5K1, OR5K2, OR5K3, OR5K4, OR5L1, OR5L2, OR5M1, OR5M10, OR5M11, OR5M3, OR5M8, OR5M9, OR5P2, OR5P3, OR5T1, OR5T2, OR5T3, OR5V1, OR5W2, OR6A2, OR6B1, OR6B2, OR6B3, OR6C1, OR6C2, OR6C3, OR6C4, OR6C6, OR6C65, OR6C68, OR6C70, OR6C74, OR6C75, OR6C76, OR6F1, OR6J1, OR6K2, OR6K3, OR6K6, OR6M1, OR6N1, OR6N2, OR6P1, OR6Q1, OR6S1
7. OR6T1, OR6V1, OR6X1, OR6Y1, OR7A10, OR7A17, OR7A5, OR7C1, OR7C2, OR7D2, OR7D4, OR7E24, OR7G1, OR7G2, OR7G3, OR8A1, OR8B12, OR8B2, OR8B3, OR8B4, OR8B8, OR8D1, OR8D2, OR8D4, OR8G1, OR8G5, OR8H1, OR8H2, OR8H3, OR8I2, OR8J1, OR8J2, OR8J3, OR8K1, OR8K3, OR8K5, OR8S1, OR8U1, OR8U3, OR8U8, OR8U9, OR9A2, OR9A4, OR9G1, OR9G4, OR9G9, OR9I1, OR9K2, OR9Q1, OR9Q2